CE:Pol II CTD:Spt5 complex (CE:Pol II CTD:Spt5 complex [nucleoplasm])
Signalling relations curated in SPIKE. Organism: Homo sapiens.
Generated from Reactome CE_Pol_II_CTD_Spt5_complex__nucleoplasm_1. Matched to Reactome mRNA capping factors [nucleoplasm]

Complex with members: SUPT5H, RNA Polymerase II (unphosphorylated):TFIIF complex, TFIIH, RNGTT, RNMT